Relations of Homo sapiens MAPK14 in NCI Pathway Interaction Database, through Pathway Commons
Pathway Commons derived these pairs by rule from the database's reactions. Any PMIDs belong to those reactions, and may not test the pair.

MAPK14 has its phosphorylation controlled by MAP3K12 [PMID 7592586, 8636072, 8798750, 9169478, 9362518, 10066828 and 12 more].